# Oxoglutarate dehydrogenase complex

Organism: Saccharomyces cerevisiae S288C

## Subunits
2-oxoglutarate dehydrogenase, mitochondrial (KGD1, UniProt P20967), EC 1.2.4.2. The 2-oxoglutarate dehydrogenase complex catalyzes the overall conversion of 2-oxoglutarate to succinyl-CoA and CO(2). It contains multiple copies of three enzymatic components: 2-oxoglutarate dehydrogenase (E1), dihydrolipoamide succinyltransferase (E2) and lipoamide dehydrogenase (E3).
Dihydrolipoyllysine-residue acetyltransferase component of pyruvate dehydrogenase complex, mitochondrial (LAT1, UniProt P12695), EC 2.3.1.12. The pyruvate dehydrogenase complex catalyzes the overall conversion of pyruvate to acetyl-CoA and CO(2).
Glutathione reductase (GLR1, UniProt P41921), 2 copies, EC 1.8.1.7. Maintains high levels of reduced glutathione in the cytosol.

## Reactions catalysed
Oxoglutaric acid + NAD + Coenzyme A => Succinyl-CoA + NADH + Hydrogen Ion + Carbon dioxide